Activation, LXR
Key event 167, AOP-Wiki

Level of organisation: Molecular
Cell type: hepatocyte
Component: process signaling (GO:0023052), object oxysterols receptor LXR-beta (PR:000011394), action increased
Component: process signaling (GO:0023052), object oxysterols receptor LXR-alpha (PR:000011395), action increased
Upstream events: Suppression, Constitutive androstane receptor, NR1I3
Downstream events: Up Regulation, CD36; Activation, ChREBP; Activation, SREBP-1c; Activation, FAS; Activation, SCD-1; Activation, SREBF1; Up Regulation, FAS; Up Regulation, SCD-1; Inhibition, PPAR alpha; Up Regulation, Acetyl-CoA carboxylase-1 (ACC-1); Increased, Expression of LXR activated genes
Taxa (evidence): Vertebrates (high)
Life stages: Adult (high), Juvenile (moderate)
Sex: Unspecific (high)

Part of:
- LXR activation leading to hepatic steatosis (AOP 34, as molecular initiating event)
- NR1I3 (CAR) suppression leading to hepatic steatosis (AOP 58, as molecular initiating event)
- Liver X Receptor (LXR) activation leads to liver steatosis (AOP 518, as molecular initiating event)

How it works:
The LXR receptor
Liver X receptors (LXR) are ligand-activated transcription factors of the nuclear receptor superfamily first identified in 1994 in rat liver (Apfel et al. 1994, Song 1994). There are two LXR isoforms termed a and ß (NR1H3 and NR1H2) which upon activation form heterodimers with retinoid X receptor (RXR) and bind to the LXR response element found in the promoter region of the target genes (Baranowski 2008). LXRs were shown to function as sterol sensors protecting the cells from cholesterol overload by stimulating reverse cholesterol transport and activating its conversion to bile acids in the liver (Baranowski 2008).
LXRa expression is restricted to liver, kidney, intestine, fat tissue, macrophages, lung, and spleen and is highest in liver, hence the name liver X receptor a (LXRa). LXRβ is expressed in almost all tissues and organs, hence the early name UR (ubiquitous receptor) (Ory 2004). The different pattern of expression suggests that LXRa and LXRβ have different roles in regulating physiological function. This is also supported from the observation that LXRa deficient mice do not develop hepatic steatosis when treated with LXR agonist that activates both types (Lund et al. 2006) and consequently the role of the two isoforms in relation to adverse effects could be different.
The molecular initiating event
Generally speaking chemicals that are able to act through NRs are usually specific ligands. These chemicals are mainly lipophilic and they mimic the action of natural hormones. However, in some cases hydrophilic chemicals (like phthalates) are also capable to act as ligands in NRs due to the molecular structure of the proteins and the pocket sites of the receptors.
The molecular initiating event in the presented MoA is the binding to the LXR or the permissive RXR of the LXR-RXR dimer leading to activation. LXR activation can be achieved via a wide range of endogenous neutral and acidic ligands as shown by crystallographic analysis (Williams et al. 2003). There are known endogenous but also synthetic ligands that can act as agonists. Endogenous agonists for this receptor are the oxysterols (oxidized cholesterol derivatives like 22(R)-hydroxycholesterol, 24(S)-hydroxycholesterol, 27-hydroxycholesterol, and cholestenoic acid) mainly with similar affinity for the two isoforms (Baranowski 2008). Oxysterols bind directly to the typical hydrophobic pocket in the C-terminal domain (Williams et al. 2003). Other endogenous ligands are the D-glucose and D-Glucose-6-phosphate (Mitro 2007). However, the hydrophilic nature of glucose and its low affinity for LXR present a challenge to the central dogma about the nature of the NR-ligand interaction (Lazar & Wilson 2007). Unsaturated fatty acids have also been shown to bind and regulate LXRa activity in cells. However, in contrast to the role of oxysterols, the biological relevance of this observation has not been established in vivo (Pawar et al. 2003). The function of LXRs is also modulated by many currently used drugs such as statins, fibrates, and thazolidinedione derivatives (Jamroz-Wiśniewska et al. 2007). Some synthetic LXR agonists have been developed like the non-steroidal agonists T0901317 and GW3965 (Schultz et al 2000, Collins et al. 2002). LXR forms a permissive dimer with the RXR which means that chemicals that can activate this receptor can trigger the same pathway as the LXR agonists. The endogenous RXR agonist is 9-cis-retinoic acid (Heyman et al. 1992) while synthetic agonists include LGD1069 and LG100268 (Boehm et al. 1994 and 1995).
In addition to the agonist binding in the LXR there are other mechanisms for its control. LXRa gene promoter contains also functional peroxisome proliferator response element (PPRE) and peroxisome proliferator-activated receptor (PPAR) a and γ agonists were shown to stimulate LXRa expression in human and rodent (Baranowski 2008). Control of the LXRa expression is also dependent on insulin and post-translationally by protein kinase A that phosphorylates receptor protein at two sites thereby impairing its dimerization and DNA-binding (Baranowski 2008).
Identification of the site of action
As already mentioned above LXR isoforms are expressed in various tissues but in relation to the presented MoA we refer to LXRs that are expressed in the hepatocytes.
Nuclear receptors may be classified into two broad classes according to their sub-cellular distribution in the absence of ligand. Type I NRs (like ER and AhR) are located in the cytosol (and they are translocated into the nucleus after ligand binding) while type II NRs like LXRs (but also PXR, PPARa and PPARγ) are located in the nucleus of the cell.
The specific site of binding and the affinity of a ligand for the LXRs depend on the structure of the ligand.
Binding in the LXREs and target genes transcription
Upon ligand-induced activation both isoforms form obligate heterodimers with the retinoid X receptor (RXR) and regulate gene expression through binding to LXR response elements (LXREs) in the promoter regions of the target genes (Fig. 1). The LXRE consists of two idealized hexanucleotide sequences (AGGTCA) separated by four bases (DR-4 element).
Figure 1. Mechanism of transcriptional regulation mediated by LXRs. RXR - retinoid X receptor, LXRE - LXR response element (Baranowski 2008)
Target genes of LXRs are involved in cholesterol and lipid metabolism regulation ([1], [2]) including:
- ABC - ATP Binding Cassette transporter isoforms A1, G1, G5, and G8
- ApoE - Apolipoprotein E
- CETP - Cholesterylester Transfer Protein
- CYP7A1 - Cytochrome P450 isoform 7A1 - cholesterol 7a-hydroxylase
- FAS - Fatty Acid Synthase
- LPL - Lipoprotein Lipase
- LXR-a - Liver X Receptor-a
- SREBP-1c - Sterol Response Element Binding Protein 1c
- ChREBP - Carbohydrate Response Element Binding Protein
- FAT/CD36 – Fatty acid uptake transporter (liver)
Auto-regulation of the LXRa
Human specific auto-regulated expression specifically of the LXRa has been demonstrated from several studies (Laffitte et al. 2001, Whitney et al. 2001, Li et al. 2002, Kase et al. 2007). Human LXRa gene promoter has a functional LXRE activated by both LXRa and β. In addition human liver LXRa expression is induced by both natural and synthetic LXR agonists.

How it is measured or detected:
Liver X receptor (LXR) activation is measured by changes in gene expression and protein levels. Effects of LXR on expression of downstream genes can be investigating using metabolomics and RT-qPCR approaches. In addition, targeted ToxCast assays using SeqAPASS evaluations can evaluate gene expression changes from chemical exposure for model species (e.g. Lalone et al. 2018). Relevent ToxCast assays are ATG_LXRa_TRANS; ATG_LXRb_TRANS; ATG_DR4_LXR_CIS (U.S. EPA 2024).

Taxonomic applicability:
Life Stage: Older individuals are more likely to manifest this adverse outcome pathway (adults > juveniles) due to increased opportunity to upregulate gene expression.
Sex: Applies to both males and females.
Taxonomic: Appears to be present broadly in vertebrates, with most representative studies in mammals (humans, lab mice, lab rats).

References:
- ↑ Peet 1998 - Peet D.J., Cholesterol and Bile Acid Metabolism Are Impaired in Mice Lacking the
Nuclear Oxysterol Receptor LXRa in mammals, Cell, 93, 693–704, 1998
- ↑ Edwardsa et al. 2002 - Edwardsa P.A., et al, LXRs; Oxysterol-activated nuclear receptors that regulate genes
controlling lipid homeostasis, (Oxidized Lipids as Potential Mediators of
Atherosclerosis), Vascular Pharmacology, 38 (No 4), 249–256, 2002
- LaLone, C.A., Villeneuve, D.L., Doering, J.A., Blackwell, B.R., Transue, T.R., Simmons, C.W., Swintek, J., Degitz, S.J., Williams, A.J., and Ankley, G.T. 2018. Evidence for Cross Species Extrapolation of Mammalian-Based High-Throughput Screening Assay Results. Environmental Science and Technology 52: 13960−13971.
- U.S. EPA. 2024. ToxCast & Tox21 Summary Files from invitrodb_v4. Retrieved from https://www.epa.gov/chemical-research/toxicity-forecaster-toxcasttm-data.
NOTE: Italics symbolize edits from John Frisch